Category: Anterior Circulation Brain Infarction
Organism: Homo sapiens
Source: DisGeNet, disease

Members (5):
CYBB, FGF2, GPR17, PLAT, SIRT1